EC 2.7.8.39: archaetidylinositol phosphate synthase (BRENDA)
BRENDA pathways: lipid metabolism
MetaCyc pathways: C25,25 CDP-archaeol biosynthesis; archaetidylinositol biosynthesis

Protein in Methanothermobacter thermautotrophicus: MTH_1691 (O27726) [Morii 2009]
Natural substrates and products in Methanothermobacter thermautotrophicus: CDP-2,3-bis-O-(phytanyl)-sn-glycerol + 1L-myo-inositol 1-phosphate -> CMP + 1-archaetidyl-1D-myo-inositol 3-phosphate (the enzyme is involved in biosynthesis of archaetidyl-myo-inositol) [Morii 2009]
Substrates and products in Methanothermobacter thermautotrophicus: CDP-2,3-bis-O-(phytanyl)-sn-glycerol + 1L-myo-inositol 1-phosphate -> CMP + 1-archaetidyl-1D-myo-inositol 3-phosphate [Morii 2009]
Metals and ions in Methanothermobacter thermautotrophicus: Mg2+ (Mg2+ or Mn2+ required) [Morii 2009]; Mn2+ (Mg2+ or Mn2+ required) [Morii 2009]
Activators (+) in Methanothermobacter thermautotrophicus: Triton X-100 (0.5%, stimulates) [Morii 2009]
Specific activity in Methanothermobacter thermautotrophicus: 0.02 µmol/min/mg (pH 8.0, 60°C, crude enzyme) [Morii 2009]
Localisation in Methanothermobacter thermautotrophicus: membrane [Morii 2009]
Subunits in Methanothermobacter thermautotrophicus: x * 20900, SDS-PAGE [Morii 2009]; x * 20764, calculated from sequence [Morii 2009]
Molecular weight in Methanothermobacter thermautotrophicus: 20764 Da (x * 20764, calculated from sequence) [Morii 2009]; 20900 Da (x * 20900, SDS-PAGE) [Morii 2009]
pH optimum in Methanothermobacter thermautotrophicus: 8 (assay at) [Morii 2009]
Temperature optimum in Methanothermobacter thermautotrophicus: 60 °C (assay at) [Morii 2009]
Cloning in Methanothermobacter thermautotrophicus: expression in Escherichia coli [Morii 2009]
Names used in Methanothermobacter thermautotrophicus: AIP synthase [Morii 2009]; MTH1691 [Morii 2009]

Protein in Aeropyrum pernix: APE_1526.1 (Q9YBS3) [Morii 2013]
Substrates and products in Aeropyrum pernix: CDP-2,3-bis-(O-phytanyl)-sn-glycerol + 1L-myo-inositol 1-phosphate -> CMP + 1-archaetidyl-1D-myo-inositol 3-phosphate [Morii 2013]
Specific activity in Aeropyrum pernix: 1867 µmol/min/mg (pH 6.0, 80°C) [Morii 2013]
pH optimum in Aeropyrum pernix: 6 (assay at) [Morii 2013]
Temperature optimum in Aeropyrum pernix: 80 °C (assay at) [Morii 2013]
Cloning in Aeropyrum pernix: expression in Escherichia coli [Morii 2013]
Names used in Aeropyrum pernix: AIP synthase [Morii 2013]

Protein in Saccharolobus solfataricus: pgsA (Q7LXU6) [Morii 2013]
Substrates and products in Saccharolobus solfataricus: CDP-2,3-bis-(O-phytanyl)-sn-glycerol + 1L-myo-inositol 1-phosphate -> CMP + 1-archaetidyl-1D-myo-inositol 3-phosphate [Morii 2013]
Specific activity in Saccharolobus solfataricus: 1783 µmol/min/mg (pH 6.0, 80°C) [Morii 2013]
pH optimum in Saccharolobus solfataricus: 6 (assay at) [Morii 2013]
Temperature optimum in Saccharolobus solfataricus: 80 °C (assay at) [Morii 2013]
Cloning in Saccharolobus solfataricus: expression in Escherichia coli [Morii 2013]
Names used in Saccharolobus solfataricus: AIP synthase [Morii 2013]

Protein in Pyrococcus furiosus: studied in [Morii 2009]
Localisation in Pyrococcus furiosus: membrane [Morii 2009]

Protein in Aeropyrum pernix DSM 11879: APE_1526.1 (Q9YBS3) [Morii 2013]
Substrates and products in Aeropyrum pernix DSM 11879: CDP-2,3-bis-(O-phytanyl)-sn-glycerol + 1L-myo-inositol 1-phosphate -> CMP + 1-archaetidyl-1D-myo-inositol 3-phosphate [Morii 2013]

Protein in Saccharolobus solfataricus P2: pgsA (Q7LXU6) [Morii 2013]
Substrates and products in Saccharolobus solfataricus P2: CDP-2,3-bis-(O-phytanyl)-sn-glycerol + 1L-myo-inositol 1-phosphate -> CMP + 1-archaetidyl-1D-myo-inositol 3-phosphate [Morii 2013]

References:
[Morii 2009] Morii, H.; Kiyonari, S.; Ishino, Y.; Koga, Y. A novel biosynthetic pathway of archaetidyl-myo-inositol via archaetidyl-myo-inositol phosphate from CDP-archaeol and D-glucose 6-phosphate in methanoarchaeon Methanothermobacter thermautotrophicus cells (2009), J. Biol. Chem., 284, 30766-30774.
[Morii 2013] Morii, H.; Ogawa, M.; Fukuda, K.; Taniguchi, H. Ubiquitous distribution of phosphatidylinositol phosphate synthase and archaetidylinositol phosphate synthase in bacteria and archaea, which contain inositol phospholipid (2013), Biochem. Biophys. Res. Commun., 443, 86-90.